Organism: Escherichia coli K-12 MG1655
Location: Cell inner membrane; Multi-pass membrane protein
General function: Involved in lipopolysaccharide biosynthetic process
Specific function: Confers a modal distribution of chain length on the O- antigen component of lipopolysaccharide (LPS). Gives rise to a reduced number of short chain molecules and increases in numbers of longer molecules

Reactions
(O16 antigen)x2 undecaprenyl diphosphate + O16 antigen undecaprenyl diphosphate => Hydrogen ion + (O16 antigen)x3 undecaprenyl diphosphate + Undecaprenyl diphosphate
(O16 antigen)x3 undecaprenyl diphosphate + O16 antigen undecaprenyl diphosphate => Hydrogen ion + (O16 antigen)x4 undecaprenyl diphosphate + Undecaprenyl diphosphate
2 O16 antigen undecaprenyl diphosphate => Hydrogen ion + (O16 antigen)x2 undecaprenyl diphosphate + Undecaprenyl diphosphate

Metabolites
Hydrogen ion; O16 antigen undecaprenyl diphosphate; Undecaprenyl diphosphate

Gene Ontology
Component: cell part; membrane
Process: lipid biosynthetic process; lipid metabolic process; lipopolysaccharide biosynthetic process; metabolic process; primary metabolic process

References
PMID 9278503, PMID 15919996, PMID 16738553, PMID 9097040, PMID 16079137

Protein: Chain length determinant protein (wzzB, b2027, UniProt P76372); also called Polysaccharide antigen chain regulator